A lipid-related gene of Macaca mulatta (LIPID MAPS Proteome Database).

KEGG pathways: FoxO signaling pathway; Neuroactive ligand-receptor interaction
Reactome pathways: Class A/1 (Rhodopsin-like receptors); G alpha (i) signalling events; GPCR downstream signaling; GPCR ligand binding; Lysosphingolipid and LPA receptors; Signal Transduction; Signaling by GPCR
GO function: sphingosine-1-phosphate receptor activity (IEA)
GO process: adenylate cyclase-activating G-protein coupled receptor signaling pathway (IEA)
GO component: integral component of membrane (IEA)
Domains: EDG-6 sphingosine 1-phosphate receptor; G protein-coupled receptor, rhodopsin-like; GPCR, rhodopsin-like, 7TM; Sphingosine 1-phosphate receptor

Name of this entry: S1pr4, sphingosine-1-phosphate receptor 4 (Macaca mulatta).